acetyl-CoA assimilation (P22-PWY)

Organism: Pseudomonas aeruginosa PAO1
Source: PAMDB

Proteins
Phosphoenolpyruvate carboxylase (ppc, PA3687); Succinyl-CoA ligase [ADP-forming] subunit beta (sucC, PA1588); Aconitate hydratase 2 (acnB, PA1787); Succinyl-CoA ligase [ADP-forming] subunit alpha (sucD, PA1589); 2-methylcitrate synthase (prpC, PA0795); Aconitate hydratase 1 (acnA, PA1562); Phosphoenolpyruvate synthase (ppsA, PA1770); Citrate synthase (gltA, PA1580); fumarate hydratase fumarase (fumC1, PA4470); Fumarate hydratase class II (fumC, PA0854); probable fumarase probable fumarate hydratase (PA4333); probable aconitate hydratase probable aconitase (PA0794); probable L-malate dehydrogenase; NADPH-dependent delta1-piperideine-2-carboxylate/delta1-pyrroline-2-carboxylate reductase (dpkA, PA1252); ferredoxin I (fdxA, PA3621)

Metabolites
Hydrogen ion; FAD; ATP; ADP; AMP; Water; NADH; NAD+; FADH2; phosphate; coenzyme A; Carbon dioxide; acetyl-CoA; pyruvate; Hydrogen carbonate; oxaloacetate; fumarate; succinate; (S)-malate; succinyl-CoA; cis-aconitate; phosphoenolpyruvate; alpha-Ketoglutarate; citrate; D-threo-isocitrate; oxalosuccinate

Reactions of these enzymes among the pathway's metabolites
1. oxaloacetate + phosphate <=> phosphoenolpyruvate + hydrogen carbonate; enzyme: Phosphoenolpyruvate carboxylase (ppc)